Erg (ETS transcription factor)
Mus musculus, TRRUST v2

Content: regulatory links found by sentence-based text mining and checked by hand

Activated targets (3):
- Lyl1 (lymphoblastomic leukemia 1): PMID 17053063
- Vim (vimentin): PMID 8895512
- Erg (ETS transcription factor): PMID 21536859

Targets, direction not stated (5):
- Vwf (Von Willebrand factor): PMID 19359602
- Snai2 (snail family zinc finger 2): PMID 22932696
- Icam2 (intercellular adhesion molecule 2): PMID 19359602
- Snai1 (snail family zinc finger 1): PMID 22932696
- Cdh5 (cadherin 5): PMID 19359602
